Pathway figure: Biochemical Modulation of Lipid Pathway in Microalgae Dunaliella sp. for Biodiesel Production
Paper: Biochemical Modulation of Lipid Pathway in Microalgae Dunaliella sp. for Biodiesel Production. Ahmad Farhad Talebi, et al. Biomed Res Int. 2015;2015:597198. PMC4469783, F2

Caption: Proposed mechanisms for the lipid-promoting effects of myoinositol (MI) in algal cells, (1) through stimulating the transcription of the responsive genes (e.g., ACC) harboring inositol-sensitive upstream activating sequence (UASino) element in their promoters which could in turn positively impact FA synthesis (FAS), (2) through auxin-related responses, and (3) by increasing membrane negative charge regulated by phosphatidylinositol (PI).
